Kinetic measurements of one enzymatic reaction
Ovis aries: 21-hydroxysteroid dehydrogenase (NADP+) (EC 1.1.1.151). Source: The 21-Hydroxysteroid Dehydrogenases of Liver. A NICOTINAMIDE ADENINE DINUCLEOTIDE PHOSPHATE DEHYDROGENASE AND TWO NICOTINAMIDE ADENINE DINUCLEOTIDE DEHYDROGENASES (PMID 14253469).
  forward direction; tissue liver; rate law Michaelis-Menten; pH 5.9, 30 °C; Km(21-Dehydro-delta1-cortisol) 0.000137 M, concentration(unknown compound) 0.019 mg/ml, concentration(NADPH) 0.00018 M, concentration(21-Dehydro-delta1-cortisol) 8.4e-05 to 0.00067 M, kcat 0.00076 s^-1

Reaction: H+ + NADPH + 21-Dehydro-delta1-cortisol <-> NADP+ + delta1-Cortisol (SABIO-RK)